MNXR115400: mannan 1,2-(1,3)-alpha-mannosidase

Reaction: 3 D-mannose (MNXM1364107) + an unbranched alpha-(1,6)-D-mannan (MNXM167066) = S. cerevisiae mannan (simplified) (MNXM166776) + 3 H2O (WATER)
Mass and charge balanced.
Compounds:
- D-mannose (MNXM1364107; chebi:4208), C6H12O6, charge 0, SMILES OC[C@H]1OC(O)[C@@H](O)[C@@H](O)[C@@H]1O
- an unbranched alpha-(1,6)-D-mannan (MNXM167066; metacycM:Unbranched-1-6-Mannan), C24H40O21*2, charge 0, SMILES [*]O[C@@H]1O[C@H](CO[C@@H]2O[C@H](CO[C@@H]3O[C@H](CO[C@@H]4O[C@H](CO)[C@@H](O[*])[C@H](O)[C@@H]4O)[C@@H](O)[C@H](O)[C@@H]3O)[C@@H](O)[C@H](O)[C@@H]2O)[C@@H](O)[C@H](O)[C@@H]1O
- S. cerevisiae mannan (simplified) (MNXM166776; metacycM:Branched-alpha-1-6-mannans), C42H70O36*2, charge 0, SMILES [*]O[C@@H]1O[C@H](CO[C@@H]2O[C@H](CO[C@@H]3O[C@H](CO[C@@H]4O[C@H](CO)[C@@H](O[*])[C@H](O)[C@@H]4O)[C@@H](O)[C@H](O)[C@@H]3O)[C@@H](O)[C@H](O)[C@@H]2O[C@@H]2O[C@H](CO)[C@@H](O)[C@H](O)[C@@H]2O[C@@H]2O[C@H](CO)[C@@H](O)[C@H](O[C@@H]3O[C@H](CO)[C@@H](O)[C@H](O)[C@@H]3O)[C@@H]2O)[C@@H](O)[C@H](O)[C@@H]1O
- H2O (WATER; mnx:WATER), H2O, charge 0, SMILES [H]O[H]
EC numbers: 3.2.1.77 (mannan 1,2-(1,3)-alpha-mannosidase)

The same reaction in each source database:
- MetaCyc 3.2.1.77-RXN: S. cerevisiae mannan (simplified) + 3 H2O => an unbranched alpha-(1,6)-D-mannan + 3 D-mannopyranose
